Fatty acid metabolism in Thunbergia alata (Black-eyed Susan vine)

Class: Lipid metabolism

Member: Acyl-[acyl-carrier-protein] 6-desaturase, UniProt Q41510, EC 1.14.19.26
  hexadecanoyl-[ACP] + 2 reduced [2Fe-2S]-[ferredoxin] + O2 + 2 H(+) = (6Z)-hexadecenoyl-[ACP] + 2 oxidized [2Fe-2S]-[ferredoxin] + 2 H2O [RHEA:46416] PMID:7961667, PMID:9144157
  Cofactors: Fe(2+)
  Regulation: Inhibited by KCN or H(2)O(2).
  Location: Plastid, chloroplast
